aminoglycoside 6'-N-acetyltransferase Ib
KEGG ortholog K19278
Symbol: aac6-Ib
EC: 2.3.1.82

Functional classification
* KEGG Orthology (KO) > Brite Hierarchies > Protein families: signaling and cellular processes > Antimicrobial resistance genes
* Enzymes > 2. Transferases > 2.3  Acyltransferases > 2.3.1  Transferring groups other than aminoacyl groups > 2.3.1.82  aminoglycoside 6'-N-acetyltransferase
* Antimicrobial resistance genes > Gene variants > Aminoglycoside resistance genes > N-Acetyltransferases
* Antimicrobial resistance: KEGG signatures [br01600.html] > Signature KOs for antimicrobial resistance

Cross-references
* COG: COG1670
* GO: 0047663

References
* Nobuta K et al. Sequencing and expression of the 6'-N-acetyltransferase gene of transposon Tn1331 from Klebsiella pneumoniae. J Bacteriol 170:3769-73 (1988) PMID:2841303
* Shaw KJ et al. Molecular genetics of aminoglycoside resistance genes and familial relationships of the aminoglycoside-modifying enzymes. Microbiol Rev 57:138-63 (1993) PMID:8385262
